# CyclinD3/CDK11A
Type: complex
Organism: Homo sapiens
Identifier: SIGNOR-C542
Members: CCND3, CDK11A

Targets:
- CyclinD3/CDK11A (complex) up-regulates the activity of PAK1 by phosphorylation at Ser174. PMID 19520772
- CyclinD3/CDK11A (complex) destabilizes AR by phosphorylation at Ser310. PMID 17698582
- CyclinD3/CDK11A (complex) destabilizes SPDEF by phosphorylation at Ser242, Ser243, Ser238. PMID 26885618